Csf2rb (MGI:MGI:1339759)
Organism: Mus musculus
Type: Gene Ontology causal activity model

Annotated activities:
- Csf2rb acts causally upstream of or within regulation of cell growth [genetic interaction: PMID 19109256]
- Csf2rb acts causally upstream of or within cytokine-mediated signaling pathway [direct assay: PMID 19109256]